Organism: Mus musculus
Source: miRTarBase
Content: experimentally tested microRNA to target interactions; genes are those of the organism named

Weak evidence from HITS-CLIP聽, PMID 24038734 (1):
- Tgfbr3 (transforming growth factor, beta receptor III)

microRNA: hsa-miR-6841-5p
